Receptor: Cd200r1
Organism: Mus musculus
Protein name: Cell surface glycoprotein CD200 receptor 1

Ligands in cell-cell communication lists:
1. Cd200 (OX-2 membrane glycoprotein): listed by CellChatDB v2, CellTalkDB, ConnectomeDB2025, LIANA mouse consensus, NicheNet v1; CD200 signalling; cell-cell contact; predicted; PMID 15187158, 30777093, 22020332, 23602662, 23691022